Caption: a Schematic illustration of condensate catalysts that enhance ester hydrolysis. The formation of the condensates and their catalytic capacity is mediated by two independent pathways, through Zn2+-dependent mechanism or Zn2+-free mechanism. In the first mechanism, Zn2+ ions mediate LLPS and nucleophile formation, where they restrict the catalytic activity of the condensates. In the second mechanism, which is mediated by intermolecular interactions between His residues, increasing number of His residues enhance catalysis. b Peptide building block library. c Summarizing schematic framework showing the relations between the properties of the designed condensates and their effect on catalysis
Paper: Metal-dependent and metal-free mechanisms of peptide condensate catalysts. Tlalit Massarano, et al. Nat Commun. 2026;17(NA). PMC13194831, F1
Pathway figure: Designer biomolecular condensate catalysts
